Mannosyl-oligosaccharide 1,2-alpha-mannosidase IA (gene MAN1A1, UniProt P33908, HMDBP00870, locus 6q22); also called Alpha-1,2-mannosidase IA, Man(9)-alpha-mannosidase, Man9-mannosidase, Mannosidase alpha class 1A member 1, Processing alpha-1,2-mannosidase IA

Organism: Homo sapiens
EC: 3.2.1.113
Location: Golgi apparatus membrane; Single-pass type II membrane protein
General function: Involved in mannosyl-oligosaccharide 1,2-alpha-mannosidase activity
Specific function: Involved in the maturation of Asn-linked oligosaccharides. Progressively trim alpha-1,2-linked mannose residues from Man(9)GlcNAc(2) to produce Man(5)GlcNAc(2).
Domains: Glyco_hydro_47 (PF01532)

Reactions:
reaction R05982 (experimental data)
reaction R06722 (experimental data)

Pathways:
N-Glycan biosynthesis (map00510); protein glycosylation; Protein processing in endoplasmic reticulum (map04141)

Associated metabolites:
Calcium; D-Mannose (PMID 10592235); Water

Gene Ontology:
Biological process: post-translational protein modification; protein N-linked glycosylation via asparagine
Cellular component: endoplasmic reticulum-Golgi intermediate compartment; integral to membrane; endoplasmic reticulum; Golgi membrane
Component: membrane; cell part
Function: cation binding; hydrolase activity, acting on glycosyl bonds; ion binding; metal ion binding; binding; catalytic activity; hydrolase activity; calcium ion binding; hydrolase activity, hydrolyzing o-glycosyl compounds; mannosidase activity; mannosyl-oligosaccharide mannosidase activity; mannosyl-oligosaccharide 1,2-alpha-mannosidase activity
Molecular function: mannosyl-oligosaccharide 1,2-alpha-mannosidase activity; calcium ion binding

References:
PMID 14574404, PMID 19413330, PMID 8223597